2-chloro-2-hydroxyethyl-CoM (cpd32108) in ModelSEED biochemistry

formula C4H8ClO4S2, charge -1, mass 219.678; SMILES O=S(=O)([O-])CCSCC(O)Cl; InChIKey OAXHWPMAMSDLAZ-UHFFFAOYSA-M

MetaCyc CPD-19006

Consumed in:
- 2-chloro-2-hydroxyethyl-CoM <=> CoM + Chloroethylene oxide (rxn40508, EC 4.4.1.23)
- 2-chloro-2-hydroxyethyl-CoM => H+ + Cl- + 2-oxoethyl-CoM (rxn42423)